Participants:
- hexadecanoyl-[ACP]: GENERIC:9652; reactive part O-(S-hexadecanoylpantetheine-4'-phosphoryl)-L-serine residue (CHEBI:78483)
- malonyl-[ACP]: GENERIC:9623; reactive part O-(S-malonylpantetheine-4'-phosphoryl)-L-serine residue (CHEBI:78449)
- H(+) [hydron]: CHEBI:15378; formula H, charge 1; SMILES [H+]
- 3-oxooctadecanoyl-[ACP]: GENERIC:9653; reactive part O-(S-3-oxooctadecanoylpantetheine-4'-phosphoryl)-L-serine residue (CHEBI:78487)
- holo-[ACP]: GENERIC:9685; reactive part O-(pantetheine-4'-phosphoryl)-L-serine residue (CHEBI:64479)
- CO2 [carbon dioxide]: CHEBI:16526; formula CO2, charge 0; SMILES O=C=O
Reaction SMILES (left to right): *N[C@@H](COP(=O)([O-])OCC(C)(C)[C@@H](O)C(=O)NCCC(=O)NCCSC(=O)CCCCCCCCCCCCCCC)C(*)=O.*N[C@@H](COP(=O)([O-])OCC(C)(C)[C@@H](O)C(=O)NCCC(=O)NCCSC(=O)CC(=O)[O-])C(*)=O.[H+]>>*N[C@@H](COP(=O)([O-])OCC(C)(C)[C@@H](O)C(=O)NCCC(=O)NCCSC(=O)CC(=O)CCCCCCCCCCCCCCC)C(*)=O.*N[C@@H](COP(=O)([O-])OCC(C)(C)[C@@H](O)C(=O)NCCC(=O)NCCS)C(*)=O.O=C=O
Status: approved, chemically balanced.

Enzymes curated in Swiss-Prot (8 proteins, 7 organisms):
- Arabidopsis thaliana (Mouse-ear cress): KAS, 3-oxoacyl-[acyl-carrier-protein] synthase, mitochondrial (Q8L3X9; physiological direction left-to-right; experimental; PMID:28202596)
- Homo sapiens (Human): FASN, Fatty acid synthase (P49327; physiological direction left-to-right; experimental; PMID:7567999, PMID:8962082)
- Mycobacterium tuberculosis (strain ATCC 25618 / H37Rv): kasB, 3-oxoacyl-[acyl-carrier-protein] synthase 2 (P9WQD7; physiological direction left-to-right; experimental; PMID:11600501, PMID:16873379); kasA, 3-oxoacyl-[acyl-carrier-protein] synthase 1 (P9WQD9; physiological direction left-to-right; experimental; PMID:11600501, PMID:12023885, PMID:16873379, PMID:22017312)
- Bos taurus (Bovine): FASN, Fatty acid synthase (Q71SP7; physiological direction left-to-right; by similarity)
- Gallus gallus (Chicken): FASN, Fatty acid synthase (P12276; physiological direction left-to-right; by similarity)
- Mus musculus (Mouse): Fasn, Fatty acid synthase (P19096; physiological direction left-to-right; by similarity)
- Rattus norvegicus (Rat): Fasn, Fatty acid synthase (P12785; physiological direction left-to-right; by similarity)

Literature: PMID:7567999, PMID:12023885, PMID:8962082, PMID:16873379

These participants make up RHEA:41916: hexadecanoyl-[ACP] + malonyl-[ACP] + H(+) = 3-oxooctadecanoyl-[ACP] + holo-[ACP] + CO2
Gene Ontology function: GO:0004315 3-oxoacyl-[acyl-carrier-protein] synthase activity
Cross-references: EcoCyc RXN-9632; MetaCyc RXN-9632
Specific form of: a fatty acyl-[ACP] + malonyl-[ACP] + H(+) = a 3-oxoacyl-[ACP] + holo-[ACP] + CO2 (RHEA:22836)
